Organism: Treponema pallidum (strain DSM 117211 / Nichols)

Sub-pathway: 1-deoxy-D-xylulose 5-phosphate from D-glyceraldehyde 3-phosphate and pyruvate
Step 1 of 1: 1-deoxy-D-xylulose-5-phosphate synthase, gene dxs (TP_0824), UniProt O83796, EC 2.2.1.7
  D-glyceraldehyde 3-phosphate + pyruvate + H(+) = 1-deoxy-D-xylulose 5-phosphate + CO2 [RHEA:12605]
  Cofactors: Mg(2+), thiamine diphosphate
  Evidence for the pathway: by sequence model

Pathway: 1-deoxy-D-xylulose 5-phosphate biosynthesis (metabolic intermediate biosynthesis) in Treponema pallidum (strain DSM 117211 / Nichols).
